# hsa-miR-520b-3p
Type: microRNA
Organism: Homo sapiens
Identifier: URS00000ED701_9606

Targets:
- hsa-miR-520b-3p (microRNA) represses the expression of CXCL8 by post transcriptional regulation. PMID 21343296
- hsa-miR-520b-3p (microRNA) represses the expression of LAMTOR5 by post transcriptional regulation. PMID 21343296